DDT degradation
KEGG reference pathway map00351
Class: Metabolism > Xenobiotics biodegradation and metabolism

## Reactions
DDT => 1,1-Dichloro-2,2-bis(4-chlorophenyl)ethylene. Reaction R04522: DDT <=> 1,1-Dichloro-2,2-bis(4-chlorophenyl)ethylene + Hydrochloric acid [EC 4.5.1.1]. Enzyme: DDT-dehydrochlorinase.
1,1-Dichloro-2,2-bis(4-chlorophenyl)ethylene => 1-Chloro-2,2-bis(4'-chlorophenyl)ethylene. Reaction R05497: 1,1-Dichloro-2,2-bis(4-chlorophenyl)ethylene <=> 1-Chloro-2,2-bis(4'-chlorophenyl)ethylene + Cl- [EC 1.97.1.-].
1-Chloro-2,2-bis(4'-chlorophenyl)ethylene => 1-Chloro-2,2-bis(4'-chlorophenyl)ethane. Reaction R05398: 1-Chloro-2,2-bis(4'-chlorophenyl)ethylene + 2 H+ + 2 e- <=> 1-Chloro-2,2-bis(4'-chlorophenyl)ethane [EC 1.3.-.-].
1-Chloro-2,2-bis(4'-chlorophenyl)ethane => unsym-Bis(4'-chlorophenyl)ethylene. Reaction R05385: 1-Chloro-2,2-bis(4'-chlorophenyl)ethane <=> unsym-Bis(4'-chlorophenyl)ethylene + Hydrochloric acid [EC 4.5.1.-].
4-Chlorobenzaldehyde => 4-Chlorobenzoate. Reaction R05252: 4-Chlorobenzoate <=> 4-Chlorobenzaldehyde + H2O [EC 1.2.-.-].
1,1-Dichloro-2-(dihydroxy-4'-chlorophenyl)-2-(4'-chlorophenyl)ethylene => 6-Oxo-2-hydroxy-7-(4'-chlorophenyl)-3,8,8-trichloroocta-2E,4E,7E-trienoate. Reaction R05256: 1,1-Dichloro-2-(dihydroxy-4'-chlorophenyl)-2-(4'-chlorophenyl)ethylene + Oxygen <=> 6-Oxo-2-hydroxy-7-(4'-chlorophenyl)-3,8,8-trichloroocta-2E,4E,7E-trienoate [EC 1.13.11.-].
6-Oxo-2-hydroxy-7-(4'-chlorophenyl)-3,8,8-trichloroocta-2E,4E,7E-trienoate => 2-(4'-Chlorophenyl)-3,3-dichloropropenoate. Reaction R05363: 6-Oxo-2-hydroxy-7-(4'-chlorophenyl)-3,8,8-trichloroocta-2E,4E,7E-trienoate + H2O <=> 2-(4'-Chlorophenyl)-3,3-dichloropropenoate + 2-Hydroxy-3-chloropenta-2,4-dienoate [EC 3.7.1.-].
Bis(4'-chlorophenyl)acetate => Bis(4'-chlorophenyl)methane. Reaction R05376: Bis(4'-chlorophenyl)methane + CO2 <=> Bis(4'-chlorophenyl)acetate [EC 4.1.1.-].
TDE => 1-Chloro-2,2-bis(4'-chlorophenyl)ethylene. Reaction R05384: TDE <=> 1-Chloro-2,2-bis(4'-chlorophenyl)ethylene + Hydrochloric acid [EC 4.5.1.-].
DDT => cis-2,3-Dihydrodiol 1,1,1-trichloro-2,2-bis(4'-chlorophenyl)ethane. Reaction R05492: DDT + Oxygen <=> cis-2,3-Dihydrodiol 1,1,1-trichloro-2,2-bis(4'-chlorophenyl)ethane [EC 1.14.99.-].
cis-2,3-Dihydrodiol 1,1,1-trichloro-2,2-bis(4'-chlorophenyl)ethane => 2,3-Dihydroxy-1,1,1-trichloro-2,2-bis(4'-chlorophenyl)ethane. Reaction R05395: cis-2,3-Dihydrodiol 1,1,1-trichloro-2,2-bis(4'-chlorophenyl)ethane + NAD+ <=> 2,3-Dihydroxy-1,1,1-trichloro-2,2-bis(4'-chlorophenyl)ethane + NADH + H+ [EC 1.3.1.-].
2,3-Dihydroxy-1,1,1-trichloro-2,2-bis(4'-chlorophenyl)ethane => 6-Oxo-2-hydroxy-7-(4'-chlorophenyl)-3,8,8,8-tetrachloroocta-2E,4E-dienoate. Reaction R05257: 2,3-Dihydroxy-1,1,1-trichloro-2,2-bis(4'-chlorophenyl)ethane + Oxygen <=> 6-Oxo-2-hydroxy-7-(4'-chlorophenyl)-3,8,8,8-tetrachloroocta-2E,4E-dienoate [EC 1.13.11.-].
cis-2,3-Dihydrodiol 1,1,1-trichloro-2,2-bis(4'-chlorophenyl)ethane => 2,3-Dihydroxy-1,1,1-trichloro-2,2-bis(4'-chlorophenyl)ethane. Reaction R05396: cis-2,3-Dihydrodiol 1,1,1-trichloro-2,2-bis(4'-chlorophenyl)ethane + NADP+ <=> 2,3-Dihydroxy-1,1,1-trichloro-2,2-bis(4'-chlorophenyl)ethane + NADPH + H+ [EC 1.3.1.-].

## Cross-references
UMBBD:

## References
Quensen JF 3rd et al. Reductive dechlorination of DDE to DDMU in marine sediment microcosms. Science 280:722-4 (1998) PMID:9563945
Baczynski TP et al. Anaerobic biodegradation of organochlorine pesticides in contaminated soil - significance of temperature and availability. Chemosphere 78:22-8 (2010)
